Pathway figure: Anti-inflammatory effects of resveratrol (RSV) related to its influence on the NFKB-dependent signaling pathways
Paper: Anti-Inflammatory Properties of Resveratrol. Mateusz Wątroba, et al. Int J Mol Sci. 2025 Dec;26(23). PMC12692037, F2
Automatic matches of the figure's words to Homo sapiens gene names (unchecked): TLR4, SIRT1, DAPK1, MMP1, IL16, NLRP3

Caption: Anti-inflammatory effects of resveratrol (RSV) related to its influence on the NF-κB-dependent signaling pathways. The canonical NF-κB activation pathway is marked in red, while the green color indicates signaling through both signaling pathways (canonical and alternative) and/or another pathway(s). The effects of inhibition of NF-kB transcription (marked with a crossed x) are summarized in boxes with a blue background. COX-2—cyclooxygenase 1; DAPK1—death-associated protein kinase 1; IκBα (IKKα)—inhibitory of nuclear factor kappa B kinase alpha; IL-1β, IL-6—interleukins 1β and 6, respectively; iNOS—inducible nitric oxide synthase; MMP-1, MMP-3, MMP-13—matrix metalloproteinases 1, 3 and 13; MMPs—matrix metalloproteinases; MyD88—myeloid differentiation primary response 88, an adaptor protein; NEMO—nuclear factor kappa-light-chain-enhancer of activated B cells (NF-κB) essential modulator; NFκB—nuclear factor kappa-light-chain-enhancer of activated B cells; NLRP3 inflammasome—nucleotide-binding oligomerization domain (NOD), leucine-rich repeat (LRR)-containing protein (NLR) family member 3 inflammasome; NOS—nitric oxide synthase; p65(RelA)—transcription factor p65, also known as nuclear factor NF-κB p65 subunit (RelA proto-oncogene); SIRT1—sirtuin 1; SOCS1– suppressor of cytokine signaling 1; TLR2, TLR4—toll-like receptor 2 and 4, respectively; TNF-α—tumor necrosis factor alpha; TRAIL—tumor necrosis factor-related apoptosis-inducing ligand. Up and down arrows are typical indications of increase or decrease, respectively
